Function of micropeptides encoded by ncRNA in other diseases
Micropeptides Encoded by Noncoding RNAs: Biological Functions and Roles in Diseases. Jinghua Kong, et al. Research (Wash D C). 2025 Oct 30;8(NA). PMC12573267, F5

Function of micropeptides encoded by ncRNA in other diseases. (A) The micropeptide Myomixer interacts with the fusogenic membrane protein Myomake to synergistically induce cell fusion. The micropeptide DWORF promotes muscle contraction by interacting with SERCA, while micropeptide MLN suppresses muscle contraction via interaction with SERCA. (B) Mitochondrial rRNA-encoded micropeptide MOTS-c increases insulin sensitivity by modulating AMPK pathway. Micropeptide Humanin, SHLP2, and SHLP3 inhibit cell apoptosis or inflammation, while micropeptide SHLP6 promotes cell apoptosis or inflammation. (C) Micropeptides encoded by ncRNAs regulate gene transcription, ATP synthesis, and mRNA degradation in cardiovascular disease. (D) Emerging role for micropeptide Aβ175 and Humanin in neurodegenerative diseases

Text mining of the figure suggests these Homo sapiens genes: REST, POLRMT, EHMT2, CDYL, RHOA, NPPB
